# Transferred to 3.4.24.64
EC 3.4.99.41
Class: Hydrolases > Acting on peptide bonds (peptidases) > Endopeptidases of unknown catalytic mechanism (sub-subclass is currently empty)

Comment
- Transferred entry: mitochondrial processing peptidase. Now EC 3.4.24.64, mitochondrial processing peptidase

History
- EC 3.4.99.41 created 1989/90, deleted 1995
